Recon3D: Taurine and hypotaurine metabolism
Organism: Homo sapiens
8 reactions and 6 genes.

- L-Cysteine + O2 => 3-Sulfino-L-alanine + 2 H+ in the cytosol. Cysteine oxidase (EC 1.13.11.20), encoded by CDO1. Rhea 20442, 20441; KEGG R00893; MetaNetX MNXR96993.
- 2 3-Sulfino-L-alanine + 2 H+ + O2 => 2 L-Cysteate in the cytosol. Cysteinesulfinic acid oxidase, no gene assigned. MetaNetX MNXR94979.
- L-Cysteate + H+ => CO2 + Taurine in the cytosol. 3-Sulfoalanine carboxy-lyase (EC 4.1.1.15, 4.1.1.29), encoded by CSAD or GAD1 or GAD2 or GAD1. Rhea 25222, 25221; KEGG R01682; MetaNetX MNXR101032.
- H2O + Hypotaurine; 2-Aminoethanesulfinic acid + NAD+ <=> H+ + NADH + Taurine in the cytosol. Hypotaurine:NAD+ oxidoreductase Taurine and hypotaurine metabolism EC:1.8.1.3, no gene assigned. MetaNetX MNXR105333.
- Sodium [cytosol] + Taurine [cytosol] <=> Sodium [peroxisome/glyoxysome] + Taurine [peroxisome/glyoxysome]. Taurine transport (sodium symport) (cytosol to peroxisome), encoded by SLC6A6. MetaNetX MNXR104735.
- 3-Sulfino-L-alanine + 2 H+ => CO2 + Hypotaurine; 2-Aminoethanesulfinic acid in the cytosol. 3-Sulfino-L-alanine carboxy-lyase (EC 4.1.1.29), encoded by CSAD or GAD1 or GAD2 or GAD1. MetaNetX MNXR94978.
- 2 Hypotaurine; 2-Aminoethanesulfinic acid + O2 => 2 Taurine in the cytosol. Hypotaurine oxidase, no gene assigned. MetaNetX MNXR100764.
- Cysteamine + O2 => H+ + Hypotaurine; 2-Aminoethanesulfinic acid in the cytosol. Cysteamine oxygenase (EC 1.13.11.19), encoded by ADO. MetaNetX MNXR96988.